MNXR154183: reaction in the MetaNetX namespace

Reaction: adenosylcob(III)alamin (MNXM1104551) + H2O (WATER) = Adenosyl cobyrinate diamide (MNXM735499) + phosphate (MNXM9)
Not balanced or not checked.

The same reaction in each source database:
- BiGG ACARP: Phosphate + Adenosyl cobyrinate diamide = Adenosylcobalamin + H2O H2O
